Transport Outer Membrane in Shigella sonnei Ss046
Subsystem of iSSON_1240, a genome-scale metabolic model of Shigella sonnei Ss046. It holds 1 reaction and 5 genes.

reaction | equation | compartment | EC | gene rule | PMID
Salmochelin S4 Fe III transport via ton system extracellular | H+ [periplasm] + Salmochelin-S4-Fe-III [extracellular space] => H+ [cytosol] + Salmochelin-S4-Fe-III [periplasm] | several | - | (fepA [SSON_0534] or cirA [SSON_2211]) and (tonB [SSON_1914] and exbD [SSON_3148] and exbB [SSON_3149]) | -